Myo-inositol metabolism: steps and enzymes across species

Class: Polyol metabolism. Curated in 2 organisms.

Members:
- Inositol 4-methyltransferase (EC 2.1.1.129), 1 protein: myo-inositol + S-adenosyl-L-methionine = 1D-4-O-methyl-myo-inositol + S-adenosyl-L-homocysteine + H(+)
- Myo-inositol 2-dehydrogenase (EC 1.1.1.18), 1 protein: myo-inositol + NAD(+) = scyllo-inosose + NADH + H(+)
- Scyllo-inosose 3-dehydrogenase (EC 1.1.1.-), 1 protein: scyllo-inosose + NAD(+) = 3-dehydro-scyllo-inosose + NADH + H(+)
- 3-dehydro-scyllo-inosose hydrolase (EC 3.7.1.-), 1 protein: 3-dehydro-scyllo-inosose + H2O = 5-dehydro-L-gluconate + H(+)
- 5-keto-L-gluconate epimerase (EC 5.1.3.-, 5.3.1.-), 1 protein: 5-dehydro-L-gluconate = keto-D-tagaturonate; L-ribulose = L-xylulose; D-ribulose = D-xylulose; keto-D-tagatose = keto-D-sorbose; D-allulose = keto-D-fructose; D-erythrose = D-erythrulose; D-threose = D-erythrulose
